A drug

Properties
  Formula: C6476H10002N1718O2034S46.(C60H64N9O15S)n
  Type: Antibody-drug conjugate

Efficacy
  Antineoplastiv, Anti-IL3 receptor antibody

Targets
  IL3RA (CD123)
  DNA

Pathways of the targets
  Cytokine-cytokine receptor interaction (hsa04060)
  PI3K-Akt signaling pathway (hsa04151)
  JAK-STAT signaling pathway (hsa04630)
  Hematopoietic cell lineage (hsa04640)

The drug described above: Pivekimab sunirine (USAN)
KEGG drug D12308

Classification
  Target-based classification of drugs > Cytokines and receptors > Cytokine receptors > Interleukin receptors > IL3RA (CD123)

Cross-references
  PubChem: 497620721
